Organism: Staphylococcus epidermidis ATCC 12228
Source: RegPrecise 3
Regulator type: Transcription factor
Regulation mode: repressor
Size: 12 genes in 4 operons
Method: comparative genomics reconstruction; positions are relative to the first gene's start codon

Regulated operons:
Operon bioY-SA2076
  Site: ATTGTAAACTTTCCATTCATAAAAGTTTACAAG at -70 (score 6.9)
  bioY (SE1856): biotin transporter BioY
  SA2076 (SE1855): putative acetyltransferase
Operon bioB
  Site: AATGTAAACTTATAAATATATAAAGTTTACAAT at -110 (score 7.9)
  bioB (SE0234): biotin synthase
Operon bioD-bioA-bioF-bioW
  Site: AATGTAAACTTTAAAATGTAATAAGTTTACATT at -55 (score 7.7)
  bioD (SE0179): dethiobiotin synthetase
  bioA (SE0180): adenosylmethionine-8-amino-7-oxononanoate aminotransferase
  bioF (SE0181): 8-amino-7-oxononanoate synthase
  bioW (SE0182): 6-carboxyhexanoate--CoA ligase
Operon yhfT-SE0345-yhfS-SA0535-SA0536
  Site: AATGTAAACATAATTATATAAAGTGTTTACAAA at -44 (score 7.1)
  yhfT (SE0344): putative long chain fatty acid-CoA ligase
  SE0345: hypothetical protein
  yhfS (SE0346): putative acetyl-CoA c-acetyltransferase
  SA0535 (SE0347): hypothetical protein
  SA0536 (SE0348): hypothetical protein

Regulon: BirA regulon
Biological process: Biotin biosynthesis
Effector: Biotin
Regulator family: BirA
Regulator locus tag: SE1144
Regulog: BirA - Staphylococcaceae
